ELOA-AS1 (Homo sapiens): relations recorded in Comparative Toxicogenomics Database

ELOA-AS1 is affected by benzo[a]pyrene [PMID 32234424]; cyclosporin A [PMID 27989131]; valproic acid [PMID 25979313].